MTREX (superkiller viralicidic activity 2-like 2 (S. cerevisiae))
Signalling relations curated in SPIKE. Organism: Homo sapiens.

- Upstream: ATR regulates (effect not stated) MTREX by phosphorylation. QIN [Mu 2007, PMID 17478428]
- Interacts with: EXOC5 (IP) [PMID 16713569]; SLC38A3 (Y2H) [PMID 14667819]; MPHOSPH6 (Y2H) [PMID 17145710]; PBX2 (Y2H) [PMID 17145710]; YWHAG (Y2H) [PMID 17145710]; UPF2 (Y2H) [PMID 15231747]; PALS2 (Y2H) [PMID 15231747]; RNPS1 (IP) [PMID 17353931]